Organism: Mus musculus
Source: TRRUST v2
Content: regulatory links found by sentence-based text mining and checked by hand

Targets, direction not stated (1):
- Auts2 (autism susceptibility candidate 2): PMID 20615956

Transcription factor: Tbr1 (T-box brain transcription factor 1)
